Reactions with no subsystem in an unnamed organism
Subsystem of plata_orig_xml (BioModels MODEL2408040005), a genome-scale metabolic model of an unnamed organism. It holds 11 reactions.

1. 3MOBtmt
   3 Methyl 2 oxobutanoate [mitochondria] ⇌ 3 Methyl 2 oxobutanoate [cytoplasm]

2. cys_br
   L-Cystine + H + Nicotinamide adenine dinucleotide reduced ⇌ 2 L_Cysteine + NAD+  (cytoplasm)

3. biomass
   0.000223 10_Formyltetrahydrofolate [cytoplasm] + 0.000223 2 Octaprenyl 6 hydroxyphenol [mitochondria] + 0.01 2_Oxoglutarate [cytoplasm] + 0.1364 L_Alanine [cytoplasm] + 0.000223 S Adenosyl L methionine [cytoplasm] + 0.1349 L_Arginine [cytoplasm] + 0.6245 L_Asparagine [cytoplasm] + 0.2994 L_Aspartate [cytoplasm] + 60.01 ATP [cytoplasm] + 0.000576 Coenzyme_A [cytoplasm] + 0.0437 CTP [cytoplasm] + 0.0674 L_Cysteine [cytoplasm] + 0.02721 dATP [cytoplasm] + 0.00655 dCTP [cytoplasm] + 0.00655 dGTP [cytoplasm] + 0.02721 dTTP [cytoplasm] + 0.000223 FAD [cytoplasm] + 0.007106 Fe2 [cytoplasm] + 0.007106 Fe3 [cytoplasm] + 0.1353 L_Glutamine [cytoplasm] + 0.3505 L_Glutamate [cytoplasm] + 0.1827 Glycine [cytoplasm] + 0.003 Oxidized_glutathione [cytoplasm] + 0.087 Reduced_glutathione [cytoplasm] + 0.06241 GTP [cytoplasm] + 54.462 H2O [cytoplasm] + 0.1063 L_Histidine [cytoplasm] + 0.3566 L_Isoleucine [cytoplasm] + 0.3405 L_Leucine [cytoplasm] + 0.5124 L_Lysine [cytoplasm] + 0.01 L_Malate [cytoplasm] + 0.1019 L_Methionine [cytoplasm] + 0.000223 5 10 Methylenetetrahydrofolate [cytoplasm] + 0.001831 NAD+ [cytoplasm] + 0.000447 NADP+ [cytoplasm] + 0.011843 Ammonium [cytoplasm] + 0.1823 L_Phenylalanine [cytoplasm] + 0.000223 Protoheme [mitochondria] + 0.1085 L_Proline [cytoplasm] + 0.0479 Putrescine [cytoplasm] + 0.000223 Pyridoxal 5 phosphate [cytoplasm] + 0.000223 Riboflavin [cytoplasm] + 0.3055 L_Serine [cytoplasm] + 0.003948 Sulfate [cytoplasm] + 0.00959 Spermidine [cytoplasm] + 0.000223 5 6 7 8 Tetrahydrofolate [cytoplasm] + 0.000223 Thiamine_diphosphate [cytoplasm] + 0.2045 L_Threonine [cytoplasm] + 0.02095 L_Tryptophan [cytoplasm] + 0.1379 L_Tyrosine [cytoplasm] + 0.2219 UTP [cytoplasm] + 0.203 L_Valine [cytoplasm] + 0.1 hemozoin [extracellular] + 0.01 lac_L [extracellular] + 0.1 protein [cytoplasm] + 0.1 lipid [cytoplasm] → 59.81 ADP [cytoplasm] + 59.81 H [cytoplasm] + 59.806 Phosphate [cytoplasm] + 0.7739 Diphosphate [cytoplasm] + biomass [cytoplasm]

4. GTHP[ap]
   2 gthrd + h2o2 + ROOH → 2 H2O + gthox + ROH  (apicoplast)

5. Hydrogen peroxide reductase (thioredoxin) (THIORDXi_c), EC 1.11.1.15, 1.11.1.16
   Hydrogen_peroxide + Reduced_thioredoxin + ROOH → 2 H2O + Oxidized_thioredoxin + ROH  (cytoplasm)

6. THIORDXi_mt
   Hydrogen_peroxide + Reduced_thioredoxin + ROOH → 2 H2O + ROH + trdox  (mitochondria)

7. GTHP_c
   2 Reduced_glutathione + Hydrogen_peroxide + ROOH → Oxidized_glutathione + 2 H2O + ROH  (cytoplasm)

8. GTHP_c2
   2 Reduced_glutathione + proteinSS → Oxidized_glutathione + proteinSHSH  (cytoplasm)

9. GTHP[ap]2
   2 gthrd + proteinSS → gthox + proteinSHSH  (apicoplast)

10. Hydrogen peroxide reductase (thioredoxin) (THIORDXi_c2), EC 1.11.1.15, 1.11.1.16
   Reduced_thioredoxin + proteinSS → Oxidized_thioredoxin + proteinSHSH  (cytoplasm)

11. THIORDXi_mt2
   Reduced_thioredoxin + proteinSS → trdox + proteinSHSH  (mitochondria)